Reaction: H(+) [side 1] + ADP [side 1] + Dicopac [side 1] + phosphate [side 1] = ATP [side 1] + Dicopac [side 2] + H2O [side 1]
Mass and charge balanced. Transport between compartments.

The same reaction in each source database:
- ModelSEED: H2O [inside] + ATP [inside] + Dicopac [outside] = ADP [inside] + Phosphate [inside] + H+ [inside] + Dicopac [inside]

Names: ATP phosphohydrolase (vitamin B12-importing); 3.6.3.33-RXN.ce.metaexp.CPD-315_CPD-315; vitamin B12-transporting ATPase
EC numbers: 3.6.3.33 (Transferred entry: 7.6.2.8)
Source identifiers: ModelSEED rxn18674
MetaNetX MNXR174981
